gadEF-mdtEF
Escherichia coli K-12 MG1655, RegulonDB 14.5

Location: 3658366-3663527, forward strand
Promoter sequences: the transcription start is the capital letter

Genes in order:
1. gadE (b3512): DNA-binding transcriptional activator GadE
2. gadF (b4718): small regulatory RNA GadF
3. mdtE (b3513): multidrug efflux pump membrane fusion protein MdtE
4. mdtF (b3514): multidrug efflux pump RND permease MdtF

Transcription units:
- mdtE, mdtF, from promoter mdtEp1, start -148 from mdtE, sequence gaacccttcgttgcccgaatgctggcaggaactgttggcagaacggcaacattttttttgTcgttgacctcaccatgtcga. Weak evidence, PMID 15686558, 30389436, 31186337.
- mdtE, mdtF, from promoter mdtEp2, start -92 from mdtE, sequence tttgtcgttgacctcaccatgtcgatcactgtgcctgtatcccaccttactggctgacaaCcccactatgccgctggtctg. Weak evidence.
- mdtE, mdtF, from promoter mdtEp3, start -87 from mdtE, sequence cgttgacctcaccatgtcgatcactgtgcctgtatcccaccttactggctgacaaccccaCtatgccgctggtctgtaaat. Weak evidence.
- gadE, gadF, from promoter gadEp3 (sigma70), start -566 from gadE, sequence ttagccatttcaaacattatcatggctgatattttccgtagtcaggtttaatgttttaaaAgtgctgtgggaaagtgaaca; activated by YdeO, GadX, ArcA-phosphorylated, ArrS. Unrated evidence, PMID 23274360, 19767843, 33072717.
- gadE, gadF, mdtE, mdtF, from promoter gadEp4 (sigma70), start -304 from gadE, sequence ccaattgccagcttaagtcgaaacaaggagactcgatatttaaatcggattacattttaaCtttagtaatattcttcagag. Unrated evidence, PMID 16885453, 33072717.
- mdtE, mdtF; repressed by Nac. Weak evidence, PMID 36685725.
- gadE, gadF, from promoter gadEp1 (sigma38), start -124 from gadE, sequence ttaggatcaatatatggagtgcgtgatggataaatctgaagtattgattagtgttaatagAcgtattagttcacgaagggt; activated by GadE, PhoP-phosphorylated, ArcA-phosphorylated. Unrated evidence, PMID 38319100, 31063124, 21571995, 23274360, 33072717.
- gadE, gadF, mdtE, mdtF, from promoter gadEp2 (sigma38), start -21 from gadE, sequence atattgaacaacgattcggacaaggatgtaaataatgaaaaggatgacatattcgaaacgAtaacggctaaggagcaagtt; activated by GadX, GadW, YdeO, EvgA-phosphorylated, GadE, ppGpp; repressed by H-NS, FliZ, CRP-cyclic-AMP. Strong evidence, PMID 16885453, 18297445, 17660422, 17426813, 15686558, 22056927, 23274360, 23874328, 33072717.
